MNXR112836: R09412

Reaction: Aflatoxin B1 dialdehyde = aflatoxin B1 C(8)-monoaldehyde
Not balanced or not checked.
Compounds:
- Aflatoxin B1 dialdehyde (MNXM735521; keggC:C19589), C17H14O8, charge 0, SMILES COC1=C2C3=C(C(=O)CC3)C(=O)OC2=C([C@@H](C=O)[C@@H](O)C=O)C(O)=C1
- aflatoxin B1 C(8)-monoaldehyde (MNXM9522; chebi:233588), C17H15O8, charge -1, SMILES COC1=C2C3=C(C(=O)CC3)C(=O)OC2=C(C(CO)C(O)C=O)C([O-])=C1

The same reaction in each source database:
- KEGG R09412: Aflatoxin B1 dialdehyde <=> 1,2,3,4-Tetrahydro-alpha,7-dihydroxy-beta-(hydroxymethyl)-9-methoxy-3,4-dioxocyclopenta[c][1]benzopyran-6-propanal
- ModelSEED rxn16249 (R09412): 2 H+ + Aflatoxin B1 dialdehyde = 1,2,3,4-Tetrahydro-alpha,7-dihydroxy-beta-(hydroxymethyl)-9-methoxy-3,4-dioxocyclopenta[c][1]benzopyran-6-propanal
